Penicillin and cephalosporin biosynthesis in an organism that the file does not name
Subsystem of OptFlux repository model iCyp752, a genome-scale metabolic model of an organism that the file does not name. It holds 1 reaction and 1 gene.
The model file names no subsystems; reactions are grouped by the subsystem or pathway that their identifiers have in BiGG, VMH, KEGG or MetaCyc, so a group may be only a fragment of its pathway.

- H2O + Penam → H+ + Penicilloic acid in the cytosol. Penicillin hydrolase (EC 3.5.2.6), encoded by PCC8801_1608.